MNXR205799: reaction in the MetaNetX namespace

Reaction: hesperetin-7-O-glucuronide [side 1] = hesperetin-7-O-glucuronide [side 2]
Mass and charge balanced. Transport between compartments.
Compounds:
- hesperetin-7-O-glucuronide (MNXM126440; chebi:177264), C21H22O12, charge 0, SMILES COC1=C(O)C=C(C2COC3=C(O)C=C(OC4OC(C(=O)O)C(O)C(O)C4O)C=C3O2)C=C1

The same reaction in each source database:
- VMH HST_7_GLCt: Hesperetin 7-O-Glucuronide (Aglycone Of Hesperidin) [extracellular] => Hesperetin 7-O-Glucuronide (Aglycone Of Hesperidin) [cytosol]
- VMH HST_7_GLCte: Hesperetin 7-O-Glucuronide (Aglycone Of Hesperidin) [cytosol] => Hesperetin 7-O-Glucuronide (Aglycone Of Hesperidin) [extracellular]
- VMH HST_7_GLCtepp: Hesperetin 7-O-Glucuronide (Aglycone Of Hesperidin) [cytosol] => Hesperetin 7-O-Glucuronide (Aglycone Of Hesperidin) [periplasm]
- VMH HST_7_GLCtex: Hesperetin 7-O-Glucuronide (Aglycone Of Hesperidin) [extracellular] => Hesperetin 7-O-Glucuronide (Aglycone Of Hesperidin) [periplasm]
